Pathway figure: Checkpoint inhibitors in lung cancer: latest developments and clinical potential
Paper: Checkpoint inhibitors in lung cancer: latest developments and clinical potential. Gustavo Schvartsman, et al. Ther Adv Med Oncol. 2016 Nov;8(6):460-473. PMC5066544, F1
Automatic matches of the figure's words to Homo sapiens gene names (unchecked): PTPN11, AGRP, CD274, CTLA4, PDCD1, CD28, CD4

Caption: PD-1/PD-L1 pathway and immunotherapy targets.ITSM, immunoreceptor tyrosine-based switch motif; ITIM, immunoreceptor tyrosine-based inhibitory motif; PD-1, programmed-death 1; PD-L1, programmed death-ligand 1; CD28, cluster of differentiation 28; MHC, major histocompatibility complex; SHP-2, Src homology 2 (SH2) domain containing non-transmembrane PTP; B7, B7 protein; CTLA-4, cytotoxic T-lymphocyte associated protein 4.
